(2S)-naringenin 7-O-beta-D-glucoside + malonyl-CoA = (2S)-naringenin 7-O-(6-O-malonyl-beta-D-glucoside) + CoA
Rhea reaction RHEA:67356

Left side:
- (2S)-naringenin 7-O-beta-D-glucoside [naringenin 7-O-β-D-glucoside]: CHEBI:28327; formula C21H22O10, charge 0; SMILES O=C1C[C@@H](c2ccc(O)cc2)Oc2cc(O[C@@H]3O[C@H](CO)[C@@H](O)[C@H](O)[C@H]3O)cc(O)c21
- malonyl-CoA [malonyl-CoA(5−)]: CHEBI:57384; formula C24H33N7O19P3S, charge -5; SMILES CC(C)(COP(=O)([O-])OP(=O)([O-])OC[C@H]1O[C@@H](n2cnc3c(N)ncnc32)[C@H](O)[C@@H]1OP(=O)([O-])[O-])[C@@H](O)C(=O)NCCC(=O)NCCSC(=O)CC(=O)[O-]
Right side:
- (2S)-naringenin 7-O-(6-O-malonyl-beta-D-glucoside) [(2S)-naringenin 7-O-(6-O-malonyl-β-D-glucoside)(1−)]: CHEBI:169950; formula C24H23O13, charge -1; SMILES O=C([O-])CC(=O)OC[C@H]1O[C@@H](Oc2cc(O)c3c(c2)O[C@H](c2ccc(O)cc2)CC3=O)[C@H](O)[C@@H](O)[C@@H]1O
- CoA [coenzyme A(4−)]: CHEBI:57287; formula C21H32N7O16P3S, charge -4; SMILES CC(C)(COP(=O)([O-])OP(=O)([O-])OC[C@H]1O[C@@H](n2cnc3c(N)ncnc32)[C@H](O)[C@@H]1OP(=O)([O-])[O-])[C@@H](O)C(=O)NCCC(=O)NCCS
Reaction SMILES (left to right): O=C1C[C@@H](C2=CC=C(O)C=C2)OC2=C1C(O)=CC(O[C@@H]1O[C@H](CO)[C@@H](O)[C@H](O)[C@H]1O)=C2.CC(C)(COP(=O)([O-])OP(=O)([O-])OC[C@H]1O[C@@H](N2C=NC3=C2N=CN=C3N)[C@H](O)[C@@H]1OP(=O)([O-])[O-])[C@@H](O)C(=O)NCCC(=O)NCCSC(=O)CC(=O)[O-]>>O=C([O-])CC(=O)OC[C@H]1O[C@@H](OC2=C\C(O)=C3\C(=O)C[C@@H](C4=CC=C(O)C=C4)O\C3=C\2)[C@H](O)[C@@H](O)[C@@H]1O.CC(C)(COP(=O)([O-])OP(=O)([O-])OC[C@H]1O[C@@H](N2C=NC3=C2N=CN=C3N)[C@H](O)[C@@H]1OP(=O)([O-])[O-])[C@@H](O)C(=O)NCCC(=O)NCCS
Status: approved, chemically balanced.

Enzymes curated in Swiss-Prot (1 proteins, 1 organisms):
- Bemisia tabaci (Sweetpotato whitefly) (Aleurodes tabaci): MAT1, Phenolic glucoside malonyltransferase 1 (P0DUQ3; physiological direction left-to-right; experimental; PMID:33770502)

Literature: PMID:33770502
